L-leucine biosynthesis in Acidimicrobium ferrooxidans (strain DSM 10331 / JCM 15462 / NBRC 103882 / ICP)

Class: Amino-acid biosynthesis

Sub-pathway: L-leucine from 3-methyl-2-oxobutanoate
Step 1 of 4: 2-isopropylmalate synthase, gene leuA (Afer_1529), UniProt C7M0E4, EC 2.3.3.13
  3-methyl-2-oxobutanoate + acetyl-CoA + H2O = (2S)-2-isopropylmalate + CoA + H(+) [RHEA:21524]
  Cofactors: Mn(2+)
  Location: Cytoplasm
  Function: Catalyzes the condensation of the acetyl group of acetyl-CoA with 3-methyl-2-oxobutanoate (2-ketoisovalerate) to form 3-carboxy-3-hydroxy-4-methylpentanoate (2-isopropylmalate).
  Evidence for the pathway: by sequence model
